Possible Mus musculus genes, matched automatically to the figure's text: Loca1, ap, nd, baf

Caption: Overview of the integrative model of autophagy. Schematic describing interactions of the four agent types from Figure , expanded by the addition of nutrients. Each agent is color-coded; phagophores (PP) in grey, autophagosomes (AP) in red, lysosomes (LYS) in yellow and autolysosomes (AL) in purple. Two distinct nutrient-type global values are included: bound nutrients (blue) and free nutrients (green). Merging arrows represent fusion events between the two agents to form or expand an autolysosome. Black arrows represent degradation events. Arrows marked with BAF or ND indicates that this pathway is influenced under conditions with BAF or by ND. Black arrows represent degradation events.
Paper: Agent-based modeling of autophagy reveals emergent regulatory behavior of spatio-temporal autophagy dynamics. Christoph S Börlin, et al. Cell Commun Signal. 2014;12:56. PMC4172826, F6
Pathway figure: Overview of the integrative model of autophagy
